Curated chemical-gene interactions, Comparative Toxicogenomics Database
Organism: Mus musculus

Interactions in context:
- [Vancomycin co-treated with Neomycin co-treated with the compound] inhibits the reaction [Doxorubicin results in increased expression of CXCL9 mRNA] (PMID 32068018)
- [Vancomycin co-treated with Neomycin co-treated with the compound] inhibits the reaction [Nanotubes, Carbon promotes the reaction [Doxorubicin results in increased expression of CXCL9 mRNA]] (PMID 32068018)
- [Vancomycin co-treated with Neomycin co-treated with the compound] inhibits the reaction [Doxorubicin results in increased expression of IL1B protein] (PMID 32068018)
- [Vancomycin co-treated with Neomycin co-treated with the compound] inhibits the reaction [Nanotubes, Carbon promotes the reaction [Doxorubicin results in increased expression of IL1B protein]] (PMID 32068018)
- [Vancomycin co-treated with Neomycin co-treated with the compound] inhibits the reaction [Doxorubicin results in increased expression of NOS2 mRNA] (PMID 32068018)
- [Vancomycin co-treated with Neomycin co-treated with the compound] inhibits the reaction [Nanotubes, Carbon promotes the reaction [Doxorubicin results in increased expression of NOS2 mRNA]] (PMID 32068018)
- [Vancomycin co-treated with Neomycin co-treated with the compound] inhibits the reaction [Doxorubicin results in increased expression of TNF protein] (PMID 32068018)
- [Vancomycin co-treated with Neomycin co-treated with the compound] inhibits the reaction [Nanotubes, Carbon promotes the reaction [Doxorubicin results in increased expression of TNF protein]] (PMID 32068018)

Effects on cell and tissue processes:
- [Vancomycin co-treated with Neomycin co-treated with the compound] inhibits the reaction [Doxorubicin results in increased biological process involved in symbiotic interaction], in Intestines (PMID 32068018)
- [Vancomycin co-treated with Neomycin co-treated with the compound] inhibits the reaction [[Doxorubicin results in increased biological process involved in symbiotic interaction] which results in increased abundance of Lipopolysaccharides], in Feces (PMID 32068018)
- [Vancomycin co-treated with Neomycin co-treated with the compound] inhibits the reaction [[Doxorubicin results in increased biological process involved in symbiotic interaction] which results in increased abundance of Lipopolysaccharides], in Serum (PMID 32068018)
- [Vancomycin co-treated with Neomycin co-treated with the compound] inhibits the reaction [Nanotubes, Carbon promotes the reaction [Doxorubicin results in increased biological process involved in symbiotic interaction]], in Intestines (PMID 32068018)
- [Vancomycin co-treated with Neomycin co-treated with the compound] inhibits the reaction [Nanotubes, Carbon promotes the reaction [[Doxorubicin results in increased biological process involved in symbiotic interaction] which results in increased abundance of Lipopolysaccharides]], in Feces (PMID 32068018)
- [Vancomycin co-treated with Neomycin co-treated with the compound] inhibits the reaction [Nanotubes, Carbon promotes the reaction [[Doxorubicin results in increased biological process involved in symbiotic interaction] which results in increased abundance of Lipopolysaccharides]], in Serum (PMID 32068018)
- [Vancomycin co-treated with Neomycin co-treated with the compound] inhibits the reaction [Doxorubicin results in increased macrophage activation involved in immune response], in Macrophages (PMID 32068018)
- [Vancomycin co-treated with Neomycin co-treated with the compound] inhibits the reaction [Nanotubes, Carbon promotes the reaction [Doxorubicin results in increased macrophage activation involved in immune response]], in Macrophages (PMID 32068018)
- [Vancomycin co-treated with Neomycin co-treated with the compound] inhibits the reaction [Doxorubicin results in increased positive regulation of apoptotic process], in Myocytes, Cardiac (PMID 32068018)
- [Vancomycin co-treated with Neomycin co-treated with the compound] inhibits the reaction [Nanotubes, Carbon promotes the reaction [Doxorubicin results in increased positive regulation of apoptotic process]], in Myocytes, Cardiac (PMID 32068018)
- the compound results in increased response to xenobiotic stimulus (PMID 18809656)
- [the compound results in increased response to xenobiotic stimulus] which results in increased susceptibility to Lovastatin (PMID 18809656)
- [Lovastatin results in increased response to xenobiotic stimulus] which results in increased susceptibility to the compound (PMID 18809656)

Compound: Cilastatin, Imipenem Drug Combination (MeSH D000077728)
